Pathway: cholesterol metabolism
Organism: Rattus norvegicus (Rat)

Class: Steroid metabolism

Member: Cholesterol side-chain cleavage enzyme, mitochondrial, gene Cyp11a1, UniProt P14137, EC 1.14.15.6
  6 reduced [adrenodoxin] + cholesterol + 3 O2 + 6 H(+) => 4-methylpentanal + pregnenolone + 6 oxidized [adrenodoxin] + 4 H2O [RHEA:35739]
  2 reduced [adrenodoxin] + cholesterol + O2 + 2 H(+) => (22R)-hydroxycholesterol + 2 oxidized [adrenodoxin] + H2O [RHEA:34335]
  (22R)-hydroxycholesterol + 2 reduced [adrenodoxin] + O2 + 2 H(+) => (20R,22R)-20,22-dihydroxycholesterol + 2 oxidized [adrenodoxin] + H2O [RHEA:34339]
  (20R,22R)-20,22-dihydroxycholesterol + 2 reduced [adrenodoxin] + O2 + 2 H(+) => 4-methylpentanal + pregnenolone + 2 oxidized [adrenodoxin] + 2 H2O [RHEA:34343]
  Cofactors: heme
  Location: Mitochondrion inner membrane; Peripheral membrane protein
  Evidence for the pathway: by similarity
Member: Cytochrome P450 1A2, gene Cyp1a2, UniProt P04799, EC 1.14.14.1, 4.2.1.152
  an organic molecule + reduced [NADPH--hemoprotein reductase] + O2 => an alcohol + oxidized [NADPH--hemoprotein reductase] + H2O + H(+) [RHEA:17149]
  17beta-estradiol + reduced [NADPH--hemoprotein reductase] + O2 => 2-hydroxy-17beta-estradiol + oxidized [NADPH--hemoprotein reductase] + H2O + H(+) [RHEA:47212]
  17beta-estradiol + reduced [NADPH--hemoprotein reductase] + O2 => 4-hydroxy-17beta-estradiol + oxidized [NADPH--hemoprotein reductase] + H2O + H(+) [RHEA:47280]
  estrone + reduced [NADPH--hemoprotein reductase] + O2 => 2-hydroxyestrone + oxidized [NADPH--hemoprotein reductase] + H2O + H(+) [RHEA:47208]
  estrone + reduced [NADPH--hemoprotein reductase] + O2 => 4-hydroxyestrone + oxidized [NADPH--hemoprotein reductase] + H2O + H(+) [RHEA:47292]
  cholesterol + reduced [NADPH--hemoprotein reductase] + O2 => 25-hydroxycholesterol + oxidized [NADPH--hemoprotein reductase] + H2O + H(+) [RHEA:50256]
  all-trans-retinol + reduced [NADPH--hemoprotein reductase] + O2 => all-trans-retinal + oxidized [NADPH--hemoprotein reductase] + 2 H2O + H(+) [RHEA:42092]
  all-trans-retinal + reduced [NADPH--hemoprotein reductase] + O2 => all-trans-retinoate + oxidized [NADPH--hemoprotein reductase] + H2O + 2 H(+) [RHEA:42088]
  (5Z,8Z,11Z,14Z)-eicosatetraenoate + reduced [NADPH--hemoprotein reductase] + O2 => (14R,15S)-epoxy-(5Z,8Z,11Z)-eicosatrienoate + oxidized [NADPH--hemoprotein reductase] + H2O + H(+) [RHEA:49860]
  (5Z,8Z,11Z,14Z)-eicosatetraenoate + reduced [NADPH--hemoprotein reductase] + O2 => (14S,15R)-epoxy-(5Z,8Z,11Z)-eicosatrienoate + oxidized [NADPH--hemoprotein reductase] + H2O + H(+) [RHEA:49856]
  (5Z,8Z,11Z,14Z,17Z)-eicosapentaenoate + reduced [NADPH--hemoprotein reductase] + O2 => (17R,18S)-epoxy-(5Z,8Z,11Z,14Z)-eicosatetraenoate + oxidized [NADPH--hemoprotein reductase] + H2O + H(+) [RHEA:39779]
  (4Z,7Z,10Z,13Z,16Z,19Z)-docosahexaenoate + reduced [NADPH--hemoprotein reductase] + O2 => (19R,20S)-epoxy-(4Z,7Z,10Z,13Z,16Z)-docosapentaenoate + oxidized [NADPH--hemoprotein reductase] + H2O + H(+) [RHEA:52120]
  (5S)-hydroperoxy-(6E,8Z,11Z,14Z)-eicosatetraenoate => 5-oxo-(6E,8Z,11Z,14Z)-eicosatetraenoate + H2O [RHEA:48632]
  (12S)-hydroperoxy-(5Z,8Z,10E,14Z)-eicosatetraenoate => 12-oxo-(5Z,8Z,10E,14Z)-eicosatetraenoate + H2O [RHEA:37947]
  (15S)-hydroperoxy-(5Z,8Z,11Z,13E)-eicosatetraenoate => 15-oxo-(5Z,8Z,11Z,13E)-eicosatetraenoate + H2O [RHEA:48636]
  (13S)-hydroperoxy-(9Z,11E)-octadecadienoate => 13-oxo-(9Z,11E)-octadecadienoate + H2O [RHEA:48716]
  (5Z,8Z,11Z,14Z)-eicosatetraenoate + reduced [NADPH--hemoprotein reductase] + O2 => 13-hydroxy-(5Z,8Z,11Z,14Z)-eicosatetraenoate + oxidized [NADPH--hemoprotein reductase] + H2O + H(+) [RHEA:52292]
  (5Z,8Z,11Z,14Z)-eicosatetraenoate + reduced [NADPH--hemoprotein reductase] + O2 => 19-hydroxy-(5Z,8Z,11Z,14Z)-eicosatetraenoate + oxidized [NADPH--hemoprotein reductase] + H2O + H(+) [RHEA:39759]
  (9Z,12Z)-octadecadienoate + reduced [NADPH--hemoprotein reductase] + O2 => 11-hydroxy-(9Z,12Z)-octadecadienoate + oxidized [NADPH--hemoprotein reductase] + H2O + H(+) [RHEA:52284]
  Cofactors: heme
  Location: Endoplasmic reticulum membrane; Peripheral membrane protein. Microsome membrane; Peripheral membrane protein
  Evidence for the pathway: by similarity
Member: Non-lysosomal glucosylceramidase, gene Gba2, UniProt Q5M868, EC 3.2.1.45, 2.4.1.-, 3.2.1.-, 3.2.1.46
  a beta-D-glucosyl-(1<->1')-N-acylsphing-4-enine + H2O => an N-acylsphing-4-enine + D-glucose [RHEA:13269]
  a beta-D-galactosyl-(1<->1')-N-acylsphing-4-enine + H2O => D-galactose + an N-acylsphing-4-enine [RHEA:14297]
  beta-D-glucosyl-(1->3)-O-lithocholate + H2O => lithocholate + D-glucose [RHEA:58344]
  beta-D-glucosyl-(1->3)-O-chenodeoxycholate + H2O => chenodeoxycholate + D-glucose [RHEA:58340]
  a di-trans,poly-cis-dolichyl beta-D-glucosyl phosphate + chenodeoxycholate => beta-D-glucosyl-(1->3)-O-chenodeoxycholate + a di-trans,poly-cis-dolichyl phosphate + H(+) [RHEA:59104]
  octyl beta-D-glucose + chenodeoxycholate => beta-D-glucosyl-(1->3)-O-chenodeoxycholate + octan-1-ol [RHEA:59108]
  cholesteryl 3-beta-D-glucoside + H2O => cholesterol + D-glucose [RHEA:11956]
  cholesteryl 3-beta-D-glucoside + an N-acylsphing-4-enine => a beta-D-glucosyl-(1<->1')-N-acylsphing-4-enine + cholesterol [RHEA:58264]
  beta-D-glucosyl-N-(9Z-octadecenoyl)-sphing-4E-enine + cholesterol <=> N-(9Z-octadecenoyl)-sphing-4-enine + cholesteryl 3-beta-D-glucoside [RHEA:58324]
  a beta-D-galactosyl-(1<->1')-N-acylsphing-4-enine + cholesterol <=> cholesteryl 3-beta-D-galactoside + an N-acylsphing-4-enine [RHEA:70235]
  1-(beta-D-galactosyl)-N-dodecanoylsphing-4-enine + cholesterol <=> cholesteryl 3-beta-D-galactoside + N-dodecanoylsphing-4-enine [RHEA:70255]
  Regulation: Enzymatic activity is dependent on membrane association and requires the presence of lipids.
  Location: Endoplasmic reticulum membrane; Peripheral membrane protein; Cytoplasmic side. Golgi apparatus membrane; Peripheral membrane protein; Cytoplasmic side
  Function: Non-lysosomal glucosylceramidase that catalyzes the hydrolysis of glucosylceramides/GlcCers (such as beta-D-glucosyl-(1<->1')-N-acylsphing-4-enine) to free glucose and ceramides (such as N-acylsphing-4-enine) (By similarity). GlcCers are membrane glycosphingolipids that have a wide intracellular distribution (By similarity). They are the main precursors of more complex glycosphingolipids that play a role in cellular growth, differentiation, adhesion, signaling, cytoskeletal dynamics and membrane properties (By similarity). Involved in the transglucosylation of cholesterol, transfers glucose from GlcCer to cholesterol, thereby modifying its water solubility and biological properties (By similarity). Under specific conditions, may catalyze the reverse reaction, transferring glucose from cholesteryl-3-beta-D-glucoside to ceramide (such as N-acylsphing-4-enine). May play a role in the metabolism of bile acids. Able to hydrolyze bile acid 3-O-glucosides as well as to produce bile acid-glucose conjugates thanks to a bile acid glucosyl transferase activity. Catalyzes the hydrolysis of galactosylceramides/GalCers (such as beta-D-galactosyl-(1<->1')-N-acylsphing-4-enine), as well as the galactosyl transfer between GalCers and cholesterol in vitro with lower activity compared with their activity against GlcCers (By similarity).
  Evidence for the pathway: by similarity
Member: Steroidogenic acute regulatory protein, mitochondrial, gene Star, UniProt P97826
  cholesterol(in) = cholesterol(out) [RHEA:39747]
  Location: Mitochondrion outer membrane. Mitochondrion matrix
  Evidence for the pathway: by similarity
